A glycan

Properties:
Mass: 1114
Composition: (Gal)3 (GlcNAc)3

The glycan described above: (Gal)3 (GlcNAc)3
KEGG glycan G06231

Cross-references:
CCSD
GlyTouCan: G74665CH
JCGGDB: JCGG-STR012283
